Organism: Homo sapiens
Source: UniProt family, family

Members (3):
- PIK3R1, PIK3R2, PIK3R3

Category: PI3K p85 subunit